Shikimate dehydrogenase (NADP(+)) (gene AROE, UniProt Q5PIS9, HMDBP12914); also called SDH

Organism: Salmonella enterica subsp. enterica serovar Paratyphi A str. ATCC 9150
EC: 1.1.1.25
Specific function: Involved in the biosynthesis of the chorismate, which leads to the biosynthesis of aromatic amino acids. Catalyzes the reversible NADPH linked reduction of 3-dehydroshikimate (DHSA) to yield shikimate (SA).
Domains: Shikimate_DH (PF01488), Shikimate_dh_N (PF08501), SDH_C (PF18317)

Associated metabolites:
D-Erythrose

Pathways:
Biosynthesis of amino acids (map01230); Biosynthesis of secondary metabolites (map01110); chorismate biosynthesis; Phenylalanine, tyrosine and tryptophan biosynthesis (map00400)

Gene Ontology:
Biological process: cellular amino acid biosynthetic process; aromatic amino acid family biosynthetic process; chorismate biosynthetic process; shikimate metabolic process
Molecular function: NADP binding; shikimate 3-dehydrogenase (NADP+) activity

References:
PMID 15531882